Beta-Catenin-Dependent Wnt Signaling
β-Catenin-Dependent Wnt Signaling in C. elegans: Teaching an Old Dog a New Trick. Belinda M. Jackson, et al. Cold Spring Harb Perspect Biol. 2012 Aug;4(8):a007948. PMC3405868, Figure 4

The C. elegans Wnt/β-catenin asymmetry (WBA) signaling pathway. (A) Asymmetric subcellular localization of Wnt pathway components in a mother cell before cell division. Frizzled and Disheveled proteins localize to the cortex on the side from which the Wnt signal is received, whereas PRY-1/Axin, APR-1/APC, WRM-1/β-catenin, and LIT-1/NLK proteins are found on the opposite side. Events in the nucleus are not shown. (B) Asymmetric pathway activation in the two daughters after cell division. In the daughter on the left, the Wnt and MAPK pathways are inactive, nuclear levels of POP-1/TCF are high, while nuclear levels of β-catenin SYS-1 are low. POP-1/TCF interacts with repressors to keep target gene expression low. In the daughter cell on the right, Wnt ligand activates WBA and MAPK pathways. The β-catenin WRM-1 interacts with LIT-1/NLK to phosphorylate POP-1/TCF, targeting it for nuclear export, thereby lowering the levels of nuclear POP-1. An unknown mechanism leads to an increase in nuclear levels of β-catenin SYS-1 in this daughter cell (question mark). POP-1 and SYS-1 interact to up-regulate expression of Wnt target genes (red rectangle). Unlabeled blue hexagons indicate high levels of nuclear POP-1 (left) or phosphorylated, cytoplasmic POP-1 (right).

Possible Caenorhabditis elegans genes, matched automatically to the figure's text: apr-1, pry-1, lit-1, wrm-1, mom-4, sys-1, pop-1, unc-37
